SLC3A2/4F2hc Large neutral amino acids transporter small subunit 1

Organism: Homo sapiens

Subunits:
Large neutral amino acids transporter small subunit 1 (SLC7A5, UniProt Q01650). Sodium-independent, high-affinity transport of large neutral amino acids such as phenylalanine, tyrosine, leucine, arginine and tryptophan, when associated with SLC3A2/4F2hc. Involved in cellular amino acid uptake. Acts as an amino acid exchanger. Involved in the transport of L-DOPA across the blood- brain barrier, and that of thyroid hormones triiodothyronine (T3) and thyroxine (T4) across the cell membrane in tissues such as placenta. Plays a role in neuronal cell proliferation (neurogenesis) in brain. Involved in the uptake of methylmercury (MeHg) when administered as the L-cysteine or D,L-homocysteine complexes, and hence plays a role in metal ion homeostasis and toxicity. Involved in the cellular activity of small molecular weight nitrosothiols, via the stereoselective transport of L- nitrosocysteine (L-CNSO) across the transmembrane. May play an important role in high-grade gliomas. Mediates blood-to-retina L- leucine transport across the inner blood-retinal barrier which in turn may play a key role in maintaining large neutral amino acids as well as neurotransmitters in the neural retina. Acts as the major transporter of tyrosine in fibroblasts
4F2 cell-surface antigen heavy chain (SLC3A2, UniProt P08195). Required for the function of light chain amino-acid transporters. Involved in sodium-independent, high-affinity transport of large neutral amino acids such as phenylalanine, tyrosine, leucine, arginine and tryptophan. Involved in guiding and targeting of LAT1 and LAT2 to the plasma membrane. When associated with SLC7A6 or SLC7A7 acts as an arginine/glutamine exchanger, following an antiport mechanism for amino acid transport, influencing arginine release in exchange for extracellular amino acids. Plays a role in nitric oxide synthesis in human umbilical vein endothelial cells (HUVECs) via transport of L-arginine. Required for normal and neoplastic cell growth. When associated with SLC7A5/LAT1, is also involved in the transport of L-DOPA across the blood-brain barrier, and that of thyroid hormones triiodothyronine (T3) and thyroxine (T4) across the cell membrane in tissues such as placenta. Involved in the uptake of methylmercury (MeHg) when administered as the L-cysteine or D,L-homocysteine complexes, and hence plays a role in metal ion homeostasis and toxicity. When associated with SLC7A5 or SLC7A8, involved in the cellular activity of small molecular weight nitrosothiols, via the stereoselective transport of L- nitrosocysteine (L-CNSO) across the transmembrane. Together with ICAM1, regulates the transport activity LAT2 in polarized intestinal cells, by generating and delivering intracellular signals. When associated with SLC7A5, plays an important role in transporting L-leucine from the circulating blood to the retina across the inner blood-retinal barrier

Transport:
Large Neutral Amino Acids: Cytosol => Extracellular Space; transporter in Cell Membrane